estrone 3-sulfate(out) + a dicarboxylate(in) = estrone 3-sulfate(in) + a dicarboxylate(out)
Rhea reaction RHEA:72447

Participants:
- estrone 3-sulfate [estrone 3-sulfate(1−)] (outside): CHEBI:60050; formula C18H21O5S, charge -1; SMILES C[C@]12CC[C@@H]3c4ccc(OS(=O)(=O)[O-])cc4CC[C@H]3[C@@H]1CCC2=O
- a dicarboxylate [dicarboxylic acid dianion] (inside): CHEBI:28965; formula C2O4R, charge -2; SMILES O=C([O-])*C(=O)[O-]
- estrone 3-sulfate [estrone 3-sulfate(1−)] (inside): CHEBI:60050; formula C18H21O5S, charge -1; SMILES C[C@]12CC[C@@H]3c4ccc(OS(=O)(=O)[O-])cc4CC[C@H]3[C@@H]1CCC2=O
- a dicarboxylate [dicarboxylic acid dianion] (outside): CHEBI:28965; formula C2O4R, charge -2; SMILES O=C([O-])*C(=O)[O-]
Reaction SMILES (left to right): [H][C@@]12CCC3=C(C=CC(OS(=O)(=O)[O-])=C3)[C@@]1([H])CC[C@]1(C)C(=O)CC[C@@]21[H].O=C([O-])*C(=O)[O-]>>[H][C@@]12CCC3=C(C=CC(OS(=O)(=O)[O-])=C3)[C@@]1([H])CC[C@]1(C)C(=O)CC[C@@]21[H].O=C([O-])*C(=O)[O-]
Status: approved, transport across a membrane, chemically balanced.
General form of 2 reaction(s):
- estrone 3-sulfate(out) + glutarate(in) = estrone 3-sulfate(in) + glutarate(out) (RHEA:72151)
- estrone 3-sulfate(out) + succinate(in) = estrone 3-sulfate(in) + succinate(out) (RHEA:72367)

Literature: PMID:12660303
